iRM23NL: Genome-scale metabolic model of Rothia mucilaginosa DSM20746 (BioModels MODEL2310240001): Monobactam biosynthesis
Organism: Rothia mucilaginosa ATCC 25296
2 reactions and 1 gene.

- L-Aspartate + ATP => 4-Phospho-L-aspartate + ADP in the cytosol. Aspartate kinase (EC 2.7.2.4), encoded by ROTMU0001_RS08675.
- Acetyl-CoA + H2O + 2,3,4,5-Tetrahydrodipicolinate <=> N Acetyl L 2 amino 6 oxopimelate + CoA in the cytosol. Tetrahydrodipicolinate acetyltransferase (EC 2.3.1.-, 2.3.1.89), no gene assigned.